1-carboxyheptylimidazole
Homo sapiens, Comparative Toxicogenomics Database, MeSH C031572

Interactions in context:
- 1-carboxyheptylimidazole inhibits the reaction [TNF protein results in increased expression of CCL2 mRNA] (PMID 16784723)
- 1-carboxyheptylimidazole inhibits the reaction [TNF protein results in increased expression of CCL2 protein] (PMID 16784723)
- 1-carboxyheptylimidazole inhibits the reaction [TNF protein results in increased expression of CCL27 mRNA] (PMID 16784723)
- 1-carboxyheptylimidazole inhibits the reaction [TNF protein results in increased expression of CCL27 protein] (PMID 16784723)
- 1-carboxyheptylimidazole inhibits the reaction [TNF protein results in increased expression of CCL5 mRNA] (PMID 16784723)
- 1-carboxyheptylimidazole inhibits the reaction [TNF protein results in increased expression of CCL5 protein] (PMID 16784723)
- 1-carboxyheptylimidazole inhibits the reaction [TNF protein results in increased secretion of Thromboxane B2] (PMID 16784723)
- 1-carboxyheptylimidazole promotes the reaction [TNF protein results in increased secretion of Dinoprostone] (PMID 16784723)

Effects on cell and tissue processes:
- 1-carboxyheptylimidazole inhibits the reaction [TNF protein results in increased positive regulation of NF-kappaB transcription factor activity], in Foreskin, Keratinocytes, Cells, Cultured (PMID 16784723)
